One subsystem of iLB1027_lipid, a genome-scale metabolic model of Phaeodactylum tricornutum CCAP 1055/1: 439 reactions and 26 genes (part 4 of 4).

reaction | equation | compartment | EC | gene rule | PMID
Phospholipase A2 (16:1(9Z)/16:1(9Z)) (phosphatidylethanolamine) | H2O + Phosphatidylethanolamine (dihexadec-9enoyl, n-C16:1) → 1-Acyl-sn-glycero-3-phosphoethanolamine (n-C16:1) + H+ + Hexadecenoate (n-C16:1) | cytosol | - | PHATRDRAFT_45518 or PHATRDRAFT_46570 or PHATRDRAFT_49142 or PHATRDRAFT_54974 | -
Phospholipase A2 (16:1(9Z)/18:0) (phosphatidylethanolamine) | H2O + Phosphatidylethanolamine(16:1(9Z)/18:0) → 1-Acyl-sn-glycero-3-phosphoethanolamine (n-C16:1) + H+ + Octadecanoate (n-C18:0) | cytosol | - | PHATRDRAFT_45518 or PHATRDRAFT_46570 or PHATRDRAFT_49142 or PHATRDRAFT_54974 | -
Phospholipase A2 (16:1(9Z)/18:1(9Z)) (phosphatidylethanolamine) | H2O + Phosphatidylethanolamine(16:1(9Z)/18:1(9Z)) → 1-Acyl-sn-glycero-3-phosphoethanolamine (n-C16:1) + H+ + Octadecenoate (n-C18:1) | cytosol | - | PHATRDRAFT_45518 or PHATRDRAFT_46570 or PHATRDRAFT_49142 or PHATRDRAFT_54974 | -
Phospholipase A2 (16:1(9Z)/20:5(5Z,8Z,11Z,14Z,17Z)) (phosphatidylethanolamine) | H2O + Phosphatidylethanolamine(16:1(9Z)/20:5(5Z,8Z,11Z,14Z,17Z)) → 1-Acyl-sn-glycero-3-phosphoethanolamine (n-C16:1) + H+ + Timnodonic acid C20:5, n-3 | cytosol | - | PHATRDRAFT_45518 or PHATRDRAFT_46570 or PHATRDRAFT_49142 or PHATRDRAFT_54974 | -
Phospholipase A2 (16:1(9Z)/22:6(4Z,7Z,10Z,13Z,16Z,19Z)) (phosphatidylethanolamine) | H2O + Phosphatidylethanolamine(16:1(9Z)/22:6(4Z,7Z,10Z,13Z,16Z,19Z)) → 1-Acyl-sn-glycero-3-phosphoethanolamine (n-C16:1) + Cervonic acid, C22:6 n-3 + H+ | cytosol | - | PHATRDRAFT_45518 or PHATRDRAFT_46570 or PHATRDRAFT_49142 or PHATRDRAFT_54974 | -
Phospholipase A2 (18:1(9Z)/20:4(5Z,8Z,11Z,14Z)) (phosphatidylcholine) | H2O + Phosphatidylcholine(18:1(9Z)/20:4(5Z,8Z,11Z,14Z)) → 1-18:1(9Z)-2-lysophosphatidylcholine + Arachidonic acid + H+ | cytosol | - | PHATRDRAFT_45518 or PHATRDRAFT_46570 or PHATRDRAFT_49142 or PHATRDRAFT_54974 | -
Phospholipase A2 (20:5(5Z,8Z,11Z,14Z,17Z)/20:4(5Z,8Z,11Z,14Z)) (phosphatidylcholine) | H2O + Phosphatidylcholine(20:5(5Z,8Z,11Z,14Z,17Z)/20:4(5Z,8Z,11Z,14Z)) → 1-20:5(5Z,8Z,11Z,14Z,17Z)-2-lysophosphatidylcholine + Arachidonic acid + H+ | cytosol | - | PHATRDRAFT_45518 or PHATRDRAFT_46570 or PHATRDRAFT_49142 or PHATRDRAFT_54974 | -
Phospholipase A2 (22:6(4Z,7Z,10Z,13Z,16Z,19Z)/20:4(5Z,8Z,11Z,14Z)) (phosphatidylcholine) | H2O + Phosphatidylcholine(22:6(4Z,7Z,10Z,13Z,16Z,19Z)/20:4(5Z,8Z,11Z,14Z)) → 1-22:6(4Z,7Z,10Z,13Z,16Z,19Z)-2-lysophosphatidylcholine + Arachidonic acid + H+ | cytosol | - | PHATRDRAFT_45518 or PHATRDRAFT_46570 or PHATRDRAFT_49142 or PHATRDRAFT_54974 | -
Phospholipase A2 (18:0/14:0) (phosphatidylethanolamine) | H2O + Phosphatidylethanolamine(18:0/14:0) → 1-Acyl-sn-glycero-3-phosphoethanolamine (n-C18:0) + H+ + Tetradecanoate (n-C14:0) | cytosol | - | PHATRDRAFT_45518 or PHATRDRAFT_46570 or PHATRDRAFT_49142 or PHATRDRAFT_54974 | -
Phospholipase A2 (18:0/16:0) (phosphatidylethanolamine) | H2O + Phosphatidylethanolamine(18:0/16:0) → 1-Acyl-sn-glycero-3-phosphoethanolamine (n-C18:0) + H+ + Hexadecanoate (n-C16:0) | cytosol | - | PHATRDRAFT_45518 or PHATRDRAFT_46570 or PHATRDRAFT_49142 or PHATRDRAFT_54974 | -
Phospholipase A2 (18:0/16:1(9Z)) (phosphatidylethanolamine) | H2O + Phosphatidylethanolamine(18:0/16:1(9Z)) → 1-Acyl-sn-glycero-3-phosphoethanolamine (n-C18:0) + H+ + Hexadecenoate (n-C16:1) | cytosol | - | PHATRDRAFT_45518 or PHATRDRAFT_46570 or PHATRDRAFT_49142 or PHATRDRAFT_54974 | -
Phospholipase A2 (14:0/14:0) (phosphatidylethanolamine) | H2O + Phosphatidylethanolamine (ditetradecanoyl, n-C14:0) → 1-Acyl-sn-glycero-3-phosphoethanolamine (n-C14:0) + H+ + Tetradecanoate (n-C14:0) | cytosol | - | PHATRDRAFT_45518 or PHATRDRAFT_46570 or PHATRDRAFT_49142 or PHATRDRAFT_54974 | -
Phospholipase A2 (14:0/16:0) (phosphatidylethanolamine) | H2O + Phosphatidylethanolamine(14:0/16:0) → 1-Acyl-sn-glycero-3-phosphoethanolamine (n-C14:0) + H+ + Hexadecanoate (n-C16:0) | cytosol | - | PHATRDRAFT_45518 or PHATRDRAFT_46570 or PHATRDRAFT_49142 or PHATRDRAFT_54974 | -
Phospholipase A2 (14:0/16:1(9Z)) (phosphatidylethanolamine) | H2O + Phosphatidylethanolamine(14:0/16:1(9Z)) → 1-Acyl-sn-glycero-3-phosphoethanolamine (n-C14:0) + H+ + Hexadecenoate (n-C16:1) | cytosol | - | PHATRDRAFT_45518 or PHATRDRAFT_46570 or PHATRDRAFT_49142 or PHATRDRAFT_54974 | -
Phospholipase A2 (14:0/18:0) (phosphatidylethanolamine) | H2O + Phosphatidylethanolamine(14:0/18:0) → 1-Acyl-sn-glycero-3-phosphoethanolamine (n-C14:0) + H+ + Octadecanoate (n-C18:0) | cytosol | - | PHATRDRAFT_45518 or PHATRDRAFT_46570 or PHATRDRAFT_49142 or PHATRDRAFT_54974 | -
Phospholipase A2 (14:0/18:1(9Z)) (phosphatidylethanolamine) | H2O + Phosphatidylethanolamine(14:0/18:1(9Z)) → 1-Acyl-sn-glycero-3-phosphoethanolamine (n-C14:0) + H+ + Octadecenoate (n-C18:1) | cytosol | - | PHATRDRAFT_45518 or PHATRDRAFT_46570 or PHATRDRAFT_49142 or PHATRDRAFT_54974 | -
Phospholipase A2 (14:0/20:5(5Z,8Z,11Z,14Z,17Z)) (phosphatidylethanolamine) | H2O + Phosphatidylethanolamine(14:0/20:5(5Z,8Z,11Z,14Z,17Z)) → 1-Acyl-sn-glycero-3-phosphoethanolamine (n-C14:0) + H+ + Timnodonic acid C20:5, n-3 | cytosol | - | PHATRDRAFT_45518 or PHATRDRAFT_46570 or PHATRDRAFT_49142 or PHATRDRAFT_54974 | -
Phospholipase A2 (18:0/18:0) (phosphatidylethanolamine) | H2O + Phosphatidylethanolamine (dioctadecanoyl, n-C18:0) → 1-Acyl-sn-glycero-3-phosphoethanolamine (n-C18:0) + H+ + Octadecanoate (n-C18:0) | cytosol | - | PHATRDRAFT_45518 or PHATRDRAFT_46570 or PHATRDRAFT_49142 or PHATRDRAFT_54974 | -
Phospholipase A2 (18:0/18:1(9Z)) (phosphatidylethanolamine) | H2O + Phosphatidylethanolamine (18:0/18:1(9Z)) → 1-Acyl-sn-glycero-3-phosphoethanolamine (n-C18:0) + H+ + Octadecenoate (n-C18:1) | cytosol | - | PHATRDRAFT_45518 or PHATRDRAFT_46570 or PHATRDRAFT_49142 or PHATRDRAFT_54974 | -
Phospholipase A2 (18:0/20:5(5Z,8Z,11Z,14Z,17Z)) (phosphatidylethanolamine) | H2O + Phosphatidylethanolamine(18:0/20:5(5Z,8Z,11Z,14Z,17Z)) → 1-Acyl-sn-glycero-3-phosphoethanolamine (n-C18:0) + H+ + Timnodonic acid C20:5, n-3 | cytosol | - | PHATRDRAFT_45518 or PHATRDRAFT_46570 or PHATRDRAFT_49142 or PHATRDRAFT_54974 | -
Phospholipase A2 (18:0/22:6(4Z,7Z,10Z,13Z,16Z,19Z)) (phosphatidylethanolamine) | H2O + Phosphatidylethanolamine(18:0/22:6(4Z,7Z,10Z,13Z,16Z,19Z)) → 1-Acyl-sn-glycero-3-phosphoethanolamine (n-C18:0) + Cervonic acid, C22:6 n-3 + H+ | cytosol | - | PHATRDRAFT_45518 or PHATRDRAFT_46570 or PHATRDRAFT_49142 or PHATRDRAFT_54974 | -
Phospholipase A2 (18:1(9Z)/14:0) (phosphatidylethanolamine) | H2O + Phosphatidylethanolamine(18:1(9Z)/14:0) → 1-Acyl-sn-glycero-3-phosphoethanolamine (n-C18:1) + H+ + Tetradecanoate (n-C14:0) | cytosol | - | PHATRDRAFT_45518 or PHATRDRAFT_46570 or PHATRDRAFT_49142 or PHATRDRAFT_54974 | -
Phospholipase A2 (14:0/22:6(4Z,7Z,10Z,13Z,16Z,19Z)) (phosphatidylethanolamine) | H2O + Phosphatidylethanolamine(14:0/22:6(4Z,7Z,10Z,13Z,16Z,19Z)) → 1-Acyl-sn-glycero-3-phosphoethanolamine (n-C14:0) + Cervonic acid, C22:6 n-3 + H+ | cytosol | - | PHATRDRAFT_45518 or PHATRDRAFT_46570 or PHATRDRAFT_49142 or PHATRDRAFT_54974 | -
Phospholipase A2 (16:0/14:0) (phosphatidylethanolamine) | H2O + Phosphatidylethanolamine(16:0/14:0) → 1-Acyl-sn-glycero-3-phosphoethanolamine (n-C16:0) + H+ + Tetradecanoate (n-C14:0) | cytosol | - | PHATRDRAFT_45518 or PHATRDRAFT_46570 or PHATRDRAFT_49142 or PHATRDRAFT_54974 | -
Phospholipase A2 (18:1(9Z)/16:0) (phosphatidylethanolamine) | H2O + Phosphatidylethanolamine(18:1(9Z)/16:0) → 1-Acyl-sn-glycero-3-phosphoethanolamine (n-C18:1) + H+ + Hexadecanoate (n-C16:0) | cytosol | - | PHATRDRAFT_45518 or PHATRDRAFT_46570 or PHATRDRAFT_49142 or PHATRDRAFT_54974 | -
Phospholipase A2 (16:0/16:0) (phosphatidylethanolamine) | H2O + Phosphatidylethanolamine (dihexadecanoyl, n-C16:0) → 1-Acyl-sn-glycero-3-phosphoethanolamine (n-C16:0) + H+ + Hexadecanoate (n-C16:0) | cytosol | - | PHATRDRAFT_45518 or PHATRDRAFT_46570 or PHATRDRAFT_49142 or PHATRDRAFT_54974 | -
Phospholipase A2 (16:0/16:1(9Z)) (phosphatidylethanolamine) | H2O + Phosphatidylethanolamine(16:0/16:1(9Z)) → 1-Acyl-sn-glycero-3-phosphoethanolamine (n-C16:0) + H+ + Hexadecenoate (n-C16:1) | cytosol | - | PHATRDRAFT_45518 or PHATRDRAFT_46570 or PHATRDRAFT_49142 or PHATRDRAFT_54974 | -
Phospholipase A2 (16:0/18:0) (phosphatidylethanolamine) | H2O + Phosphatidylethanolamine(16:0/18:0) → 1-Acyl-sn-glycero-3-phosphoethanolamine (n-C16:0) + H+ + Octadecanoate (n-C18:0) | cytosol | - | PHATRDRAFT_45518 or PHATRDRAFT_46570 or PHATRDRAFT_49142 or PHATRDRAFT_54974 | -
Phospholipase A2 (16:0/18:1(9Z)) (phosphatidylethanolamine) | H2O + Phosphatidylethanolamine(16:0/18:1(9Z)) → 1-Acyl-sn-glycero-3-phosphoethanolamine (n-C16:0) + H+ + Octadecenoate (n-C18:1) | cytosol | - | PHATRDRAFT_45518 or PHATRDRAFT_46570 or PHATRDRAFT_49142 or PHATRDRAFT_54974 | -
Phospholipase A2 (18:1(9Z)/16:1(9Z)) (phosphatidylethanolamine) | H2O + Phosphatidylethanolamine(18:1(9Z)/16:1(9Z)) → 1-Acyl-sn-glycero-3-phosphoethanolamine (n-C18:1) + H+ + Hexadecenoate (n-C16:1) | cytosol | - | PHATRDRAFT_45518 or PHATRDRAFT_46570 or PHATRDRAFT_49142 or PHATRDRAFT_54974 | -
Phospholipase A2 (18:1(9Z)/18:0) (phosphatidylethanolamine) | H2O + Phosphatidylethanolamine(18:1(9Z)/18:0) → 1-Acyl-sn-glycero-3-phosphoethanolamine (n-C18:1) + H+ + Octadecanoate (n-C18:0) | cytosol | - | PHATRDRAFT_45518 or PHATRDRAFT_46570 or PHATRDRAFT_49142 or PHATRDRAFT_54974 | -
Phospholipase A2 (18:1(9Z)/18:1(9Z)) (phosphatidylethanolamine) | H2O + Phosphatidylethanolamine(18:1(9Z)/18:1(9Z)) → 1-Acyl-sn-glycero-3-phosphoethanolamine (n-C18:1) + H+ + Octadecenoate (n-C18:1) | cytosol | - | PHATRDRAFT_45518 or PHATRDRAFT_46570 or PHATRDRAFT_49142 or PHATRDRAFT_54974 | -
Phospholipase A2 (18:1(9Z)/20:5(5Z,8Z,11Z,14Z,17Z)) (phosphatidylethanolamine) | H2O + Phosphatidylethanolamine(18:1(9Z)/20:5(5Z,8Z,11Z,14Z,17Z)) → 1-Acyl-sn-glycero-3-phosphoethanolamine (n-C18:1) + H+ + Timnodonic acid C20:5, n-3 | cytosol | - | PHATRDRAFT_45518 or PHATRDRAFT_46570 or PHATRDRAFT_49142 or PHATRDRAFT_54974 | -
Phospholipase A2 (18:1(9Z)/22:6(4Z,7Z,10Z,13Z,16Z,19Z)) (phosphatidylethanolamine) | H2O + Phosphatidylethanolamine(18:1(9Z)/22:6(4Z,7Z,10Z,13Z,16Z,19Z)) → 1-Acyl-sn-glycero-3-phosphoethanolamine (n-C18:1) + Cervonic acid, C22:6 n-3 + H+ | cytosol | - | PHATRDRAFT_45518 or PHATRDRAFT_46570 or PHATRDRAFT_49142 or PHATRDRAFT_54974 | -
Phospholipase A2 (20:5(5Z,8Z,11Z,14Z,17Z)/14:0) (phosphatidylethanolamine) | H2O + Phosphatidylethanolamine(20:5(5Z,8Z,11Z,14Z,17Z)/14:0) → 1-20:5(5Z,8Z,11Z,14Z,17Z)-2-lysophosphatidylethanolamine + H+ + Tetradecanoate (n-C14:0) | cytosol | - | PHATRDRAFT_45518 or PHATRDRAFT_46570 or PHATRDRAFT_49142 or PHATRDRAFT_54974 | -
Phospholipase A2 (20:5(5Z,8Z,11Z,14Z,17Z)/16:0) (phosphatidylethanolamine) | H2O + Phosphatidylethanolamine(20:5(5Z,8Z,11Z,14Z,17Z)/16:0) → 1-20:5(5Z,8Z,11Z,14Z,17Z)-2-lysophosphatidylethanolamine + H+ + Hexadecanoate (n-C16:0) | cytosol | - | PHATRDRAFT_45518 or PHATRDRAFT_46570 or PHATRDRAFT_49142 or PHATRDRAFT_54974 | -
Phospholipase A2 (16:0/20:5(5Z,8Z,11Z,14Z,17Z)) (phosphatidylethanolamine) | H2O + Phosphatidylethanolamine(16:0/20:5(5Z,8Z,11Z,14Z,17Z)) → 1-Acyl-sn-glycero-3-phosphoethanolamine (n-C16:0) + H+ + Timnodonic acid C20:5, n-3 | cytosol | - | PHATRDRAFT_45518 or PHATRDRAFT_46570 or PHATRDRAFT_49142 or PHATRDRAFT_54974 | -
Phospholipase A2 (16:0/22:6(4Z,7Z,10Z,13Z,16Z,19Z)) (phosphatidylethanolamine) | H2O + Phosphatidylethanolamine(16:0/22:6(4Z,7Z,10Z,13Z,16Z,19Z)) → 1-Acyl-sn-glycero-3-phosphoethanolamine (n-C16:0) + Cervonic acid, C22:6 n-3 + H+ | cytosol | - | PHATRDRAFT_45518 or PHATRDRAFT_46570 or PHATRDRAFT_49142 or PHATRDRAFT_54974 | -
Phospholipase A2 (16:1(9Z)/14:0) (phosphatidylethanolamine) | H2O + Phosphatidylethanolamine(16:1(9Z)/14:0) → 1-Acyl-sn-glycero-3-phosphoethanolamine (n-C16:1) + H+ + Tetradecanoate (n-C14:0) | cytosol | - | PHATRDRAFT_45518 or PHATRDRAFT_46570 or PHATRDRAFT_49142 or PHATRDRAFT_54974 | -
Phospholipase A2 (20:5(5Z,8Z,11Z,14Z,17Z)/16:1(9Z)) (phosphatidylethanolamine) | H2O + Phosphatidylethanolamine(20:5(5Z,8Z,11Z,14Z,17Z)/16:1(9Z)) → 1-20:5(5Z,8Z,11Z,14Z,17Z)-2-lysophosphatidylethanolamine + H+ + Hexadecenoate (n-C16:1) | cytosol | - | PHATRDRAFT_45518 or PHATRDRAFT_46570 or PHATRDRAFT_49142 or PHATRDRAFT_54974 | -
Phospholipase A2 (20:5(5Z,8Z,11Z,14Z,17Z)/18:0) (phosphatidylethanolamine) | H2O + Phosphatidylethanolamine(20:5(5Z,8Z,11Z,14Z,17Z)/18:0) → 1-20:5(5Z,8Z,11Z,14Z,17Z)-2-lysophosphatidylethanolamine + H+ + Octadecanoate (n-C18:0) | cytosol | - | PHATRDRAFT_45518 or PHATRDRAFT_46570 or PHATRDRAFT_49142 or PHATRDRAFT_54974 | -
Phospholipase A2 (20:5(5Z,8Z,11Z,14Z,17Z)/18:1(9Z)) (phosphatidylethanolamine) | H2O + Phosphatidylethanolamine(20:5(5Z,8Z,11Z,14Z,17Z)/18:1(9Z)) → 1-20:5(5Z,8Z,11Z,14Z,17Z)-2-lysophosphatidylethanolamine + H+ + Octadecenoate (n-C18:1) | cytosol | - | PHATRDRAFT_45518 or PHATRDRAFT_46570 or PHATRDRAFT_49142 or PHATRDRAFT_54974 | -
Phospholipase A2 (20:5(5Z,8Z,11Z,14Z,17Z)/20:5(5Z,8Z,11Z,14Z,17Z)) (phosphatidylethanolamine) | H2O + Phosphatidylethanolamine(20:5(5Z,8Z,11Z,14Z,17Z)/20:5(5Z,8Z,11Z,14Z,17Z)) → 1-20:5(5Z,8Z,11Z,14Z,17Z)-2-lysophosphatidylethanolamine + H+ + Timnodonic acid C20:5, n-3 | cytosol | - | PHATRDRAFT_45518 or PHATRDRAFT_46570 or PHATRDRAFT_49142 or PHATRDRAFT_54974 | -
Phospholipase A2 (22:6(4Z,7Z,10Z,13Z,16Z,19Z)/20:5(5Z,8Z,11Z,14Z,17Z)) (phosphatidylethanolamine) | H2O + Phosphatidylethanolamine(22:6(4Z,7Z,10Z,13Z,16Z,19Z)/20:5(5Z,8Z,11Z,14Z,17Z)) → 1-22:6(4Z,7Z,10Z,13Z,16Z,19Z)-2-lysophosphatidylethanolamine + H+ + Timnodonic acid C20:5, n-3 | cytosol | - | PHATRDRAFT_45518 or PHATRDRAFT_46570 or PHATRDRAFT_49142 or PHATRDRAFT_54974 | -
Phospholipase A2 (20:5(5Z,8Z,11Z,14Z,17Z)/22:6(4Z,7Z,10Z,13Z,16Z,19Z)) (phosphatidylethanolamine) | H2O + Phosphatidylethanolamine(20:5(5Z,8Z,11Z,14Z,17Z)/22:6(4Z,7Z,10Z,13Z,16Z,19Z)) → 1-20:5(5Z,8Z,11Z,14Z,17Z)-2-lysophosphatidylethanolamine + Cervonic acid, C22:6 n-3 + H+ | cytosol | - | PHATRDRAFT_45518 or PHATRDRAFT_46570 or PHATRDRAFT_49142 or PHATRDRAFT_54974 | -
Phospholipase A2 (22:6(4Z,7Z,10Z,13Z,16Z,19Z)/22:6(4Z,7Z,10Z,13Z,16Z,19Z)) (phosphatidylethanolamine) | H2O + Phosphatidylethanolamine(22:6(4Z,7Z,10Z,13Z,16Z,19Z)/22:6(4Z,7Z,10Z,13Z,16Z,19Z)) → 1-22:6(4Z,7Z,10Z,13Z,16Z,19Z)-2-lysophosphatidylethanolamine + Cervonic acid, C22:6 n-3 + H+ | cytosol | - | PHATRDRAFT_45518 or PHATRDRAFT_46570 or PHATRDRAFT_49142 or PHATRDRAFT_54974 | -
Phospholipase A2 (22:6(4Z,7Z,10Z,13Z,16Z,19Z)/14:0) (phosphatidylethanolamine) | H2O + Phosphatidylethanolamine(22:6(4Z,7Z,10Z,13Z,16Z,19Z)/14:0) → 1-22:6(4Z,7Z,10Z,13Z,16Z,19Z)-2-lysophosphatidylethanolamine + H+ + Tetradecanoate (n-C14:0) | cytosol | - | PHATRDRAFT_45518 or PHATRDRAFT_46570 or PHATRDRAFT_49142 or PHATRDRAFT_54974 | -
Phospholipase A2 (14:0/18:2(9Z,12Z)) (phosphatidylethanolamine) | H2O + Phosphatidylethanolamine(14:0/18:2(9Z,12Z)) → 1-Acyl-sn-glycero-3-phosphoethanolamine (n-C14:0) + H+ + Linoleic acid (all cis C18:2) n-6 | cytosol | - | PHATRDRAFT_45518 or PHATRDRAFT_46570 or PHATRDRAFT_49142 or PHATRDRAFT_54974 | -
Phospholipase A2 (22:6(4Z,7Z,10Z,13Z,16Z,19Z)/16:0) (phosphatidylethanolamine) | H2O + Phosphatidylethanolamine(22:6(4Z,7Z,10Z,13Z,16Z,19Z)/16:0) → 1-22:6(4Z,7Z,10Z,13Z,16Z,19Z)-2-lysophosphatidylethanolamine + H+ + Hexadecanoate (n-C16:0) | cytosol | - | PHATRDRAFT_45518 or PHATRDRAFT_46570 or PHATRDRAFT_49142 or PHATRDRAFT_54974 | -
Phospholipase A2 (22:6(4Z,7Z,10Z,13Z,16Z,19Z)/16:1(9Z)) (phosphatidylethanolamine) | H2O + Phosphatidylethanolamine(22:6(4Z,7Z,10Z,13Z,16Z,19Z)/16:1(9Z)) → 1-22:6(4Z,7Z,10Z,13Z,16Z,19Z)-2-lysophosphatidylethanolamine + H+ + Hexadecenoate (n-C16:1) | cytosol | - | PHATRDRAFT_45518 or PHATRDRAFT_46570 or PHATRDRAFT_49142 or PHATRDRAFT_54974 | -
Phospholipase A2 (22:6(4Z,7Z,10Z,13Z,16Z,19Z)/18:0) (phosphatidylethanolamine) | H2O + Phosphatidylethanolamine(22:6(4Z,7Z,10Z,13Z,16Z,19Z)/18:0) → 1-22:6(4Z,7Z,10Z,13Z,16Z,19Z)-2-lysophosphatidylethanolamine + H+ + Octadecanoate (n-C18:0) | cytosol | - | PHATRDRAFT_45518 or PHATRDRAFT_46570 or PHATRDRAFT_49142 or PHATRDRAFT_54974 | -
Phospholipase A2 (22:6(4Z,7Z,10Z,13Z,16Z,19Z)/18:1(9Z)) (phosphatidylethanolamine) | H2O + Phosphatidylethanolamine(22:6(4Z,7Z,10Z,13Z,16Z,19Z)/18:1(9Z)) → 1-22:6(4Z,7Z,10Z,13Z,16Z,19Z)-2-lysophosphatidylethanolamine + H+ + Octadecenoate (n-C18:1) | cytosol | - | PHATRDRAFT_45518 or PHATRDRAFT_46570 or PHATRDRAFT_49142 or PHATRDRAFT_54974 | -
Phospholipase A2 (16:0/18:2(9Z,12Z)) (phosphatidylethanolamine) | H2O + Phosphatidylethanolamine(16:0/18:2(9Z,12Z)) → 1-Acyl-sn-glycero-3-phosphoethanolamine (n-C16:0) + H+ + Linoleic acid (all cis C18:2) n-6 | cytosol | - | PHATRDRAFT_45518 or PHATRDRAFT_46570 or PHATRDRAFT_49142 or PHATRDRAFT_54974 | -
Phospholipase A2 (16:1(9Z)/18:2(9Z,12Z)) (phosphatidylethanolamine) | H2O + Phosphatidylethanolamine(16:1(9Z)/18:2(9Z,12Z)) → 1-Acyl-sn-glycero-3-phosphoethanolamine (n-C16:1) + H+ + Linoleic acid (all cis C18:2) n-6 | cytosol | - | PHATRDRAFT_45518 or PHATRDRAFT_46570 or PHATRDRAFT_49142 or PHATRDRAFT_54974 | -
Phospholipase A2 (18:0/18:2(9Z,12Z)) (phosphatidylethanolamine) | H2O + Phosphatidylethanolamine(18:0/18:2(9Z,12Z)) → 1-Acyl-sn-glycero-3-phosphoethanolamine (n-C18:0) + H+ + Linoleic acid (all cis C18:2) n-6 | cytosol | - | PHATRDRAFT_45518 or PHATRDRAFT_46570 or PHATRDRAFT_49142 or PHATRDRAFT_54974 | -
Phospholipase A2 (18:2(9Z,12Z)/14:0) (phosphatidylethanolamine) | H2O + Phosphatidylethanolamine(18:2(9Z,12Z)/14:0) → 1-18:2(9Z,12Z)-2-lysophosphatidylethanolamine + H+ + Tetradecanoate (n-C14:0) | cytosol | - | PHATRDRAFT_45518 or PHATRDRAFT_46570 or PHATRDRAFT_49142 or PHATRDRAFT_54974 | -
Phospholipase A2 (18:2(9Z,12Z)/16:0) (phosphatidylethanolamine) | H2O + Phosphatidylethanolamine(18:2(9Z,12Z)/16:0) → 1-18:2(9Z,12Z)-2-lysophosphatidylethanolamine + H+ + Hexadecanoate (n-C16:0) | cytosol | - | PHATRDRAFT_45518 or PHATRDRAFT_46570 or PHATRDRAFT_49142 or PHATRDRAFT_54974 | -
Phospholipase A2 (18:2(9Z,12Z)/16:1(9Z)) (phosphatidylethanolamine) | H2O + Phosphatidylethanolamine(18:2(9Z,12Z)/16:1(9Z)) → 1-18:2(9Z,12Z)-2-lysophosphatidylethanolamine + H+ + Hexadecenoate (n-C16:1) | cytosol | - | PHATRDRAFT_45518 or PHATRDRAFT_46570 or PHATRDRAFT_49142 or PHATRDRAFT_54974 | -
Phospholipase A2 (18:2(9Z,12Z)/18:0) (phosphatidylethanolamine) | H2O + Phosphatidylethanolamine(18:2(9Z,12Z)/18:0) → 1-18:2(9Z,12Z)-2-lysophosphatidylethanolamine + H+ + Octadecanoate (n-C18:0) | cytosol | - | PHATRDRAFT_45518 or PHATRDRAFT_46570 or PHATRDRAFT_49142 or PHATRDRAFT_54974 | -
Phospholipase A2 (18:2(9Z,12Z)/18:1(9Z)) (phosphatidylethanolamine) | H2O + Phosphatidylethanolamine(18:2(9Z,12Z)/18:1(9Z)) → 1-18:2(9Z,12Z)-2-lysophosphatidylethanolamine + H+ + Octadecenoate (n-C18:1) | cytosol | - | PHATRDRAFT_45518 or PHATRDRAFT_46570 or PHATRDRAFT_49142 or PHATRDRAFT_54974 | -
Phospholipase A2 (18:2(9Z,12Z)/18:2(9Z,12Z)) (phosphatidylethanolamine) | H2O + Phosphatidylethanolamine(18:2(9Z,12Z)/18:2(9Z,12Z)) → 1-18:2(9Z,12Z)-2-lysophosphatidylethanolamine + H+ + Linoleic acid (all cis C18:2) n-6 | cytosol | - | PHATRDRAFT_45518 or PHATRDRAFT_46570 or PHATRDRAFT_49142 or PHATRDRAFT_54974 | -
Phospholipase A2 (22:6(4Z,7Z,10Z,13Z,16Z,19Z)/18:3(9Z,12Z,15Z)) (phosphatidylethanolamine) | H2O + Phosphatidylethanolamine(22:6(4Z,7Z,10Z,13Z,16Z,19Z)/18:3(9Z,12Z,15Z)) → 1-22:6(4Z,7Z,10Z,13Z,16Z,19Z)-2-lysophosphatidylethanolamine + H+ + Alpha-Linolenic acid, C18:3, n-3 | cytosol | - | PHATRDRAFT_45518 or PHATRDRAFT_46570 or PHATRDRAFT_49142 or PHATRDRAFT_54974 | -
Phospholipase A2 (14:0/20:4(5Z,8Z,11Z,14Z)) (phosphatidylethanolamine) | H2O + Phosphatidylethanolamine(14:0/20:4(5Z,8Z,11Z,14Z)) → 1-Acyl-sn-glycero-3-phosphoethanolamine (n-C14:0) + Arachidonic acid + H+ | cytosol | - | PHATRDRAFT_45518 or PHATRDRAFT_46570 or PHATRDRAFT_49142 or PHATRDRAFT_54974 | -
Phospholipase A2 (16:0/20:4(5Z,8Z,11Z,14Z)) (phosphatidylethanolamine) | H2O + Phosphatidylethanolamine(16:0/20:4(5Z,8Z,11Z,14Z)) → 1-Acyl-sn-glycero-3-phosphoethanolamine (n-C16:0) + Arachidonic acid + H+ | cytosol | - | PHATRDRAFT_45518 or PHATRDRAFT_46570 or PHATRDRAFT_49142 or PHATRDRAFT_54974 | -
Phospholipase A2 (16:1(9Z)/20:4(5Z,8Z,11Z,14Z)) (phosphatidylethanolamine) | H2O + Phosphatidylethanolamine(16:1(9Z)/20:4(5Z,8Z,11Z,14Z)) → 1-Acyl-sn-glycero-3-phosphoethanolamine (n-C16:1) + Arachidonic acid + H+ | cytosol | - | PHATRDRAFT_45518 or PHATRDRAFT_46570 or PHATRDRAFT_49142 or PHATRDRAFT_54974 | -
Phospholipase A2 (18:1(9Z)/18:2(9Z,12Z)) (phosphatidylethanolamine) | H2O + Phosphatidylethanolamine(18:1(9Z)/18:2(9Z,12Z)) → 1-Acyl-sn-glycero-3-phosphoethanolamine (n-C18:1) + H+ + Linoleic acid (all cis C18:2) n-6 | cytosol | - | PHATRDRAFT_45518 or PHATRDRAFT_46570 or PHATRDRAFT_49142 or PHATRDRAFT_54974 | -
Phospholipase A2 (18:2(9Z,12Z)/20:5(5Z,8Z,11Z,14Z,17Z)) (phosphatidylethanolamine) | H2O + Phosphatidylethanolamine(18:2(9Z,12Z)/20:5(5Z,8Z,11Z,14Z,17Z)) → 1-18:2(9Z,12Z)-2-lysophosphatidylethanolamine + H+ + Timnodonic acid C20:5, n-3 | cytosol | - | PHATRDRAFT_45518 or PHATRDRAFT_46570 or PHATRDRAFT_49142 or PHATRDRAFT_54974 | -
Phospholipase A2 (18:2(9Z,12Z)/22:6(4Z,7Z,10Z,13Z,16Z,19Z)) (phosphatidylethanolamine) | H2O + Phosphatidylethanolamine(18:2(9Z,12Z)/22:6(4Z,7Z,10Z,13Z,16Z,19Z)) → 1-18:2(9Z,12Z)-2-lysophosphatidylethanolamine + Cervonic acid, C22:6 n-3 + H+ | cytosol | - | PHATRDRAFT_45518 or PHATRDRAFT_46570 or PHATRDRAFT_49142 or PHATRDRAFT_54974 | -
Phospholipase A2 (20:5(5Z,8Z,11Z,14Z,17Z)/18:2(9Z,12Z)) (phosphatidylethanolamine) | H2O + Phosphatidylethanolamine(20:5(5Z,8Z,11Z,14Z,17Z)/18:2(9Z,12Z)) → 1-20:5(5Z,8Z,11Z,14Z,17Z)-2-lysophosphatidylethanolamine + H+ + Linoleic acid (all cis C18:2) n-6 | cytosol | - | PHATRDRAFT_45518 or PHATRDRAFT_46570 or PHATRDRAFT_49142 or PHATRDRAFT_54974 | -
Phospholipase A2 (18:0/20:4(5Z,8Z,11Z,14Z)) (phosphatidylethanolamine) | H2O + Phosphatidylethanolamine(18:0/20:4(5Z,8Z,11Z,14Z)) → 1-Acyl-sn-glycero-3-phosphoethanolamine (n-C18:0) + Arachidonic acid + H+ | cytosol | - | PHATRDRAFT_45518 or PHATRDRAFT_46570 or PHATRDRAFT_49142 or PHATRDRAFT_54974 | -
Phospholipase A2 (18:2(9Z,12Z)/20:4(5Z,8Z,11Z,14Z)) (phosphatidylethanolamine) | H2O + Phosphatidylethanolamine(18:2(9Z,12Z)/20:4(5Z,8Z,11Z,14Z)) → 1-18:2(9Z,12Z)-2-lysophosphatidylethanolamine + Arachidonic acid + H+ | cytosol | - | PHATRDRAFT_45518 or PHATRDRAFT_46570 or PHATRDRAFT_49142 or PHATRDRAFT_54974 | -
Phospholipase A2 (18:1(9Z)/20:4(5Z,8Z,11Z,14Z)) (phosphatidylethanolamine) | H2O + Phosphatidylethanolamine(18:1(9Z)/20:4(5Z,8Z,11Z,14Z)) → 1-Acyl-sn-glycero-3-phosphoethanolamine (n-C18:1) + Arachidonic acid + H+ | cytosol | - | PHATRDRAFT_45518 or PHATRDRAFT_46570 or PHATRDRAFT_49142 or PHATRDRAFT_54974 | -
Phospholipase A2 (20:5(5Z,8Z,11Z,14Z,17Z)/20:4(5Z,8Z,11Z,14Z)) (phosphatidylethanolamine) | H2O + Phosphatidylethanolamine(20:5(5Z,8Z,11Z,14Z,17Z)/20:4(5Z,8Z,11Z,14Z)) → 1-20:5(5Z,8Z,11Z,14Z,17Z)-2-lysophosphatidylethanolamine + Arachidonic acid + H+ | cytosol | - | PHATRDRAFT_45518 or PHATRDRAFT_46570 or PHATRDRAFT_49142 or PHATRDRAFT_54974 | -
Phospholipase A2 (22:6(4Z,7Z,10Z,13Z,16Z,19Z)/20:4(5Z,8Z,11Z,14Z)) (phosphatidylethanolamine) | H2O + Phosphatidylethanolamine(22:6(4Z,7Z,10Z,13Z,16Z,19Z)/20:4(5Z,8Z,11Z,14Z)) → 1-22:6(4Z,7Z,10Z,13Z,16Z,19Z)-2-lysophosphatidylethanolamine + Arachidonic acid + H+ | cytosol | - | PHATRDRAFT_45518 or PHATRDRAFT_46570 or PHATRDRAFT_49142 or PHATRDRAFT_54974 | -
Phospholipase A2 (22:6(4Z,7Z,10Z,13Z,16Z,19Z)/18:2(9Z,12Z)) (phosphatidylethanolamine) | H2O + Phosphatidylethanolamine(22:6(4Z,7Z,10Z,13Z,16Z,19Z)/18:2(9Z,12Z)) → 1-22:6(4Z,7Z,10Z,13Z,16Z,19Z)-2-lysophosphatidylethanolamine + H+ + Linoleic acid (all cis C18:2) n-6 | cytosol | - | PHATRDRAFT_45518 or PHATRDRAFT_46570 or PHATRDRAFT_49142 or PHATRDRAFT_54974 | -
Phospholipase A2 (14:0/18:3(6Z,9Z,12Z)) (phosphatidylethanolamine) | H2O + Phosphatidylethanolamine(14:0/18:3(6Z,9Z,12Z)) → 1-Acyl-sn-glycero-3-phosphoethanolamine (n-C14:0) + H+ + Gamma-linolenic acid | cytosol | - | PHATRDRAFT_45518 or PHATRDRAFT_46570 or PHATRDRAFT_49142 or PHATRDRAFT_54974 | -
Phospholipase A2 (16:0/18:3(6Z,9Z,12Z)) (phosphatidylethanolamine) | H2O + Phosphatidylethanolamine(16:0/18:3(6Z,9Z,12Z)) → 1-Acyl-sn-glycero-3-phosphoethanolamine (n-C16:0) + H+ + Gamma-linolenic acid | cytosol | - | PHATRDRAFT_45518 or PHATRDRAFT_46570 or PHATRDRAFT_49142 or PHATRDRAFT_54974 | -
Phospholipase A2 (16:1(9Z)/18:3(6Z,9Z,12Z)) (phosphatidylethanolamine) | H2O + Phosphatidylethanolamine(16:1(9Z)/18:3(6Z,9Z,12Z)) → 1-Acyl-sn-glycero-3-phosphoethanolamine (n-C16:1) + H+ + Gamma-linolenic acid | cytosol | - | PHATRDRAFT_45518 or PHATRDRAFT_46570 or PHATRDRAFT_49142 or PHATRDRAFT_54974 | -
Phospholipase A2 (18:0/18:3(6Z,9Z,12Z)) (phosphatidylethanolamine) | H2O + Phosphatidylethanolamine(18:0/18:3(6Z,9Z,12Z)) → 1-Acyl-sn-glycero-3-phosphoethanolamine (n-C18:0) + H+ + Gamma-linolenic acid | cytosol | - | PHATRDRAFT_45518 or PHATRDRAFT_46570 or PHATRDRAFT_49142 or PHATRDRAFT_54974 | -
Phospholipase A2 (18:2(9Z,12Z)/18:3(6Z,9Z,12Z)) (phosphatidylethanolamine) | H2O + Phosphatidylethanolamine(18:2(9Z,12Z)/18:3(6Z,9Z,12Z)) → 1-18:2(9Z,12Z)-2-lysophosphatidylethanolamine + H+ + Gamma-linolenic acid | cytosol | - | PHATRDRAFT_45518 or PHATRDRAFT_46570 or PHATRDRAFT_49142 or PHATRDRAFT_54974 | -
Phospholipase A2 (18:1(9Z)/18:3(6Z,9Z,12Z)) (phosphatidylethanolamine) | H2O + Phosphatidylethanolamine(18:1(9Z)/18:3(6Z,9Z,12Z)) → 1-Acyl-sn-glycero-3-phosphoethanolamine (n-C18:1) + H+ + Gamma-linolenic acid | cytosol | - | PHATRDRAFT_45518 or PHATRDRAFT_46570 or PHATRDRAFT_49142 or PHATRDRAFT_54974 | -
Phospholipase A2 (20:5(5Z,8Z,11Z,14Z,17Z)/18:3(6Z,9Z,12Z)) (phosphatidylethanolamine) | H2O + Phosphatidylethanolamine(20:5(5Z,8Z,11Z,14Z,17Z)/18:3(6Z,9Z,12Z)) → 1-20:5(5Z,8Z,11Z,14Z,17Z)-2-lysophosphatidylethanolamine + H+ + Gamma-linolenic acid | cytosol | - | PHATRDRAFT_45518 or PHATRDRAFT_46570 or PHATRDRAFT_49142 or PHATRDRAFT_54974 | -
Phospholipase A2 (22:6(4Z,7Z,10Z,13Z,16Z,19Z)/18:3(6Z,9Z,12Z)) (phosphatidylethanolamine) | H2O + Phosphatidylethanolamine(22:6(4Z,7Z,10Z,13Z,16Z,19Z)/18:3(6Z,9Z,12Z)) → 1-22:6(4Z,7Z,10Z,13Z,16Z,19Z)-2-lysophosphatidylethanolamine + H+ + Gamma-linolenic acid | cytosol | - | PHATRDRAFT_45518 or PHATRDRAFT_46570 or PHATRDRAFT_49142 or PHATRDRAFT_54974 | -
Phospholipase A2 (14:0/18:3(9Z,12Z,15Z)) (phosphatidylethanolamine) | H2O + Phosphatidylethanolamine(14:0/18:3(9Z,12Z,15Z)) → 1-Acyl-sn-glycero-3-phosphoethanolamine (n-C14:0) + H+ + Alpha-Linolenic acid, C18:3, n-3 | cytosol | - | PHATRDRAFT_45518 or PHATRDRAFT_46570 or PHATRDRAFT_49142 or PHATRDRAFT_54974 | -
Phospholipase A2 (16:0/18:3(9Z,12Z,15Z)) (phosphatidylethanolamine) | H2O + Phosphatidylethanolamine(16:0/18:3(9Z,12Z,15Z)) → 1-Acyl-sn-glycero-3-phosphoethanolamine (n-C16:0) + H+ + Alpha-Linolenic acid, C18:3, n-3 | cytosol | - | PHATRDRAFT_45518 or PHATRDRAFT_46570 or PHATRDRAFT_49142 or PHATRDRAFT_54974 | -
Phospholipase A2 (16:1(9Z)/18:3(9Z,12Z,15Z)) (phosphatidylethanolamine) | H2O + Phosphatidylethanolamine(16:1(9Z)/18:3(9Z,12Z,15Z)) → 1-Acyl-sn-glycero-3-phosphoethanolamine (n-C16:1) + H+ + Alpha-Linolenic acid, C18:3, n-3 | cytosol | - | PHATRDRAFT_45518 or PHATRDRAFT_46570 or PHATRDRAFT_49142 or PHATRDRAFT_54974 | -
Phospholipase A2 (18:0/18:3(9Z,12Z,15Z)) (phosphatidylethanolamine) | H2O + Phosphatidylethanolamine(18:0/18:3(9Z,12Z,15Z)) → 1-Acyl-sn-glycero-3-phosphoethanolamine (n-C18:0) + H+ + Alpha-Linolenic acid, C18:3, n-3 | cytosol | - | PHATRDRAFT_45518 or PHATRDRAFT_46570 or PHATRDRAFT_49142 or PHATRDRAFT_54974 | -
Phospholipase A2 (18:2(9Z,12Z)/18:3(9Z,12Z,15Z)) (phosphatidylethanolamine) | H2O + Phosphatidylethanolamine(18:2(9Z,12Z)/18:3(9Z,12Z,15Z)) → 1-18:2(9Z,12Z)-2-lysophosphatidylethanolamine + H+ + Alpha-Linolenic acid, C18:3, n-3 | cytosol | - | PHATRDRAFT_45518 or PHATRDRAFT_46570 or PHATRDRAFT_49142 or PHATRDRAFT_54974 | -
Phospholipase A2 (18:1(9Z)/18:3(9Z,12Z,15Z)) (phosphatidylethanolamine) | H2O + Phosphatidylethanolamine(18:1(9Z)/18:3(9Z,12Z,15Z)) → 1-Acyl-sn-glycero-3-phosphoethanolamine (n-C18:1) + H+ + Alpha-Linolenic acid, C18:3, n-3 | cytosol | - | PHATRDRAFT_45518 or PHATRDRAFT_46570 or PHATRDRAFT_49142 or PHATRDRAFT_54974 | -
Phospholipase A2 (20:5(5Z,8Z,11Z,14Z,17Z)/18:3(9Z,12Z,15Z)) (phosphatidylethanolamine) | H2O + Phosphatidylethanolamine(20:5(5Z,8Z,11Z,14Z,17Z)/18:3(9Z,12Z,15Z)) → 1-20:5(5Z,8Z,11Z,14Z,17Z)-2-lysophosphatidylethanolamine + H+ + Alpha-Linolenic acid, C18:3, n-3 | cytosol | - | PHATRDRAFT_45518 or PHATRDRAFT_46570 or PHATRDRAFT_49142 or PHATRDRAFT_54974 | -
Long-chain acyl-CoA synthetase (16:4(6Z,9Z,12Z,15Z)) | ATP + Coenzyme A + (6Z,9Z,12Z,15Z)-hexadecatetraenoate (C16:4) → AMP + (6Z,9Z,12Z,15Z)-hexadecatetraenoyl-CoA (C16:4) + Diphosphate | cytosol | - | ACS1 | -
Proteolysis of btnccp, chloroplast | Holo-[carboxylase] + H2O → Apocarboxlase (no lys residue) + Biocyt c | chloroplast | - | - | -
Accp formation, chloroplast | Apocarboxlase (no lys residue) + L-Lysine → Apo-carboxylase + H2O + H+ | chloroplast | - | - | -
Biotinidase, chloroplast | Biocyt c + H2O → Biotin + L-Lysine | chloroplast | 3.5.1.12 | - | -
Biotin-acetyl-CoA carboxy ligase | Apo-carboxylase + ATP + Biotin → AMP + Holo-[carboxylase] + Diphosphate | cytosol | 6.2.1.11, 6.3.4.10, 6.3.4.11 | ACC2 | -
Proteolysis of btnccp | Holo-[carboxylase] + H2O → Apocarboxlase (no lys residue) + Biocyt c | cytosol | - | - | -
Accp formation | Apocarboxlase (no lys residue) + L-Lysine → Apo-carboxylase + H2O + H+ | cytosol | - | - | -
Biotinidase (biotin) | Biocyt c + H2O → Biotin + L-Lysine | cytosol | 3.5.1.12 | - | -

Subsystem: Fatty acid biosynthesis